The Niacin/Nicotinamide Transporter (NNT) Family (TC 9.A.23)
============================================================

Transporter Classification Database family. Class 9: Incompletely Characterized Transport Systems; subclass 9.A: Recognized transporters of unknown biochemical mechanism.

NiaY (BH3254) of Bacillus halodurans C-125 is a putative niacin (vitamin B3 or nicotinic acid)/nicotinamide transporter (Rodionov et al., 2009). The protein has eight predicted TMSs and is homologous to the PTS Enzyme IIC components of the glucose/fructose families (4e-7). In addition, similarity was observed for TMSs 1-6 with TMSs 7-12 of an MFS transporters (2.A.1.35.2; RosA; 6e-4). In spite of the sequence similarity with PTS permeases, this protein is placed in a new family (9.A.23) because of its dissimilar predicted function and PTS-independent mechanism of action.

The generalized reaction predicted for NiaY is:

niacin and/or nicotinamide (out) ⇌ niacin and/or nicotinamide (in)